# omega-Hydroxyphylloquinone
KEGG compound C20806

## Properties
Formula: C31H46O3
Exact mass: 466.3447
Mol weight: 466.69

## Reactions
Phylloquinone + [Reduced NADPH---hemoprotein reductase] + Oxygen <=> omega-Hydroxyphylloquinone + [Oxidized NADPH---hemoprotein reductase] + H2O (R10728, EC 1.14.14.78, 1.14.13.194)

## Cross-references
PubChem: 254741273
